Svet1 (MGI:MGI:2385655)
Organism: Mus musculus
Type: Gene Ontology causal activity model

Annotated activities:
- Svet1 acts causally upstream of or within in utero embryonic development [PMID 18794345]
- Svet1 acts causally upstream of or within obsolete cellular response to organic substance [PMID 18794345]